Regulatory pathways of ferroptosis
Ferroptosis: the potential key roles in idiopathic pulmonary fibrosis. Longfei Song, et al. Eur J Med Res. 2025;30(NA). PMC12036158, F2

Regulatory pathways of ferroptosis. The figure illustrates the regulatory pathways involved in ferroptosis, which can be broadly categorized into three types. The first category encompasses the three essential components of ferroptosis: abnormal iron metabolism, polyunsaturated fatty acids, and reactive oxygen species. The second category includes the four major defense pathways against ferroptosis: the GPX4-GSH defense pathway, the FSP1-CoQ defense pathway, the DHODH-CoQ defense pathway, and the GCH1-BH4 defense pathway. The third category consists of key genes that regulate ferroptosis, namely NFR2, Tp53, HO-1, and NCOA4

Candidate Homo sapiens genes, from OCR of the figure and alias matching: SLC3A2, SLC7A11, LPCAT3, ACSL4, DHODH, POR, NCOA4, CAT, DPP4
